2-Methylaminoethylphosphonate (cpd03382) in ModelSEED biochemistry

formula C3H10NO3P, charge 0, mass 138.0; SMILES C[NH2+]CCP(=O)([O-])O; InChIKey KMMKKNKMHUQJAW-UHFFFAOYSA-N

Synonyms: N-Monomethyl-2-aminoethylphosphonate

KEGG C05679

Consumed in:
- 2-Methylaminoethylphosphonate => Ciliatine (rxn02964)
- 2-Methylaminoethylphosphonate <=> 2-Dimethylaminoethylphosphonate (rxn03370)